14 reactions in ModelSEED biochemistry, ordered through shared intermediates.

1. rxn00171 | acetaldehyde:NAD+ oxidoreductase (CoA-acetylating) | NAD + CoA + Acetaldehyde <=> NADH + Acetyl-CoA + H+ | EC 1.2.1.10; dG'0 -4.9 +/- 0.6 kcal/mol (openTECR)
2. rxn00540 | 4-hydroxy-2-oxopentanoate pyruvate-lyase (acetaldehyde-forming) | Pyruvate + Acetaldehyde <=> 4-Hydroxy-2-oxovalerate | EC 4.1.3.39; dG'0 -2.4 +/- 0.5 kcal/mol (eQuilibrator)
3. rxn46208 | unnamed reaction | 4-Hydroxy-2-oxovalerate <=> H2O + (2Z)-2-hydroxypenta-2,4-dienoate | dG'0 5.1 +/- 0.5 kcal/mol (eQuilibrator)
4. rxn02107 | salicylaldehyde:NAD+ oxidoreductase | H2O + NAD + Salicylaldehyde => NADH + 2 H+ + SALC | EC 1.2.1.-, 1.2.1.65; dG'0 -8.5 +/- 0.4 kcal/mol (eQuilibrator)
5. rxn00589 | salicylate,NADH:oxygen oxidoreductase (1-hydroxylating, decarboxylating) | NADH + O2 + 2 H+ + SALC => H2O + NAD + CO2 + Catechol | EC 1.14.13.1
6. rxn00587 | Catechol:oxygen 2,3-oxidoreductase (decyclizing) | O2 + Catechol => H+ + 2-Hydroxymuconic semialdehyde | EC 1.13.11.2
7. rxn18913 | HOD hydrolase | H2O + 2-Hydroxymuconic semialdehyde => Formate + H+ + 2-keto-4-pentenoate | EC 3.7.1.9; dG'0 -14.0 +/- 0.5 kcal/mol (eQuilibrator)
8. rxn17400 | 2-keto-4-pentenoate (vinylpyruvate)hydratase | H2O + 2-keto-4-pentenoate <=> 4-Hydroxy-2-oxovalerate | EC 4.2.1.80; dG'0 -0.6 +/- 0.4 kcal/mol (eQuilibrator)
9. rxn02125 | naphthalene,NADH:oxygen oxidoreductase (1,2-hydroxylating) | NADH + O2 + H+ + Naphthalene => NAD + cis-1,2-Dihydronaphthalene-1,2-diol | EC 1.14.12.12
10. rxn02877 | cis-1,2-dihydronaphthalene-1,2-diol:NAD+ 1,2-oxidoreductase | NAD + cis-1,2-Dihydronaphthalene-1,2-diol => NADH + H+ + 1,2-Naphthalenediol | EC 1.3.1.29
11. rxn02878 | naphthalene-1,2-diol:oxygen oxidoreductase | O2 + 1,2-Naphthalenediol => H+ + 2-Hydroxychromene-2-carboxylate | EC 1.13.11.-, 1.13.11.56
12. rxn03484 | (3E)-4-(2-hydroxyphenyl)-2-oxobut-3-enoate hydro-lyase | Pyruvate + Salicylaldehyde <=> H2O + trans-O-Hydroxybenzylidenepyruvate | EC 4.1.2.45, 4.2.1.-; dG'0 -2.1 +/- 0.5 kcal/mol (eQuilibrator)
13. rxn03485 | 2-hydroxy-2H-chromene-2-carboxylate---(3E)-4-(2-hydroxyphenyl)-2-oxobut-3-enoate isomerase | trans-O-Hydroxybenzylidenepyruvate => 2-Hydroxychromene-2-carboxylate | EC 5.3.99.-, 5.99.1.4
14. rxn41021 | unnamed reaction | H2O + 2-Hydroxymuconic semialdehyde => Formate + H+ + (2Z)-2-hydroxypenta-2,4-dienoate | EC 3.7.1.9; dG'0 -9.5 +/- 0.5 kcal/mol (eQuilibrator)

The MetaCyc pathway above is naphthalene degradation to acetyl-CoA.
Classes: Aromatic Compound Degradation; Degradation/Utilization/Assimilation
Contained in: superpathway of aromatic compound degradation via 2-hydroxypentadienoate
Contains: 2-hydroxypenta-2,4-dienoate degradation; catechol degradation I (meta-cleavage pathway); catechol degradation to 2-hydroxypentadienoate I; naphthalene degradation (aerobic); salicylate degradation I